AstA-R2
Organism: Drosophila melanogaster

Ligands in cell-cell communication lists:
AstA (Allatostatin-A): listed by FlyPhoneDB, FlyPhoneDB2; other; high rank; annotation